A KEGG ortholog group

## Reactions catalysed
  Phenylacetyl-CoA + Oxygen + NADPH + H+ <=> 2-(1,2-Epoxy-1,2-dihydrophenyl)acetyl-CoA + H2O + NADP+ (R09838)

## Pathways
  Phenylalanine metabolism (map00360)
  Metabolic pathways (map01100)
  Microbial metabolism in diverse environments (map01120)

## Modules
  Phenylacetate degradation, phenylaxetate => acetyl-CoA/succinyl-CoA (M00878)

Name of this ortholog: ring-1,2-phenylacetyl-CoA epoxidase subunit PaaE
KEGG ortholog K02613
Symbol: paaE

## Genes in model organisms
  Escherichia coli K-12 MG1655: paaE

## Cross-references
  COG: COG1018

## References
  Ferrandez A et al. Catabolism of phenylacetic acid in Escherichia coli. Characterization of a new aerobic hybrid pathway. J Biol Chem 273:25974-86 (1998) PMID:9748275
  Teufel R et al. Bacterial phenylalanine and phenylacetate catabolic pathway revealed. Proc Natl Acad Sci U S A 107:14390-5 (2010) doi:10.1073/pnas.1005399107
  Teufel R et al. Studies on the mechanism of ring hydrolysis in phenylacetate degradation: a metabolic branching point. J Biol Chem 286:11021-34 (2011) doi:10.1074/jbc.M110.196667
